A biochemical reaction

[Equation]
2-O-(alpha-D-Mannosyl)-D-glycerate + H2O <=> D-Mannose + D-Glycerate

[Compounds]
  H2O (C00001, H2O)
  D-Mannose (C00159, C6H12O6)
  D-Glycerate (C00258, C3H6O4)
  2-O-(alpha-D-Mannosyl)-D-glycerate (C11544, C9H16O9)

[Substrate-product pairs]
  D-Glycerate / 2-O-(alpha-D-Mannosyl)-D-glycerate (RC00397)
  D-Mannose / 2-O-(alpha-D-Mannosyl)-D-glycerate (RC00746)

Name of this reaction: 2-O-(alpha-D-mannopyranosyl)-D-glycerate D-mannohydrolase
KEGG reaction R12095

[Enzymes]
  mannosylglycerate hydrolase (EC 3.2.1.170)

[Cross-references]
  RHEA: 58459
